Pathway: oxidative phosphorylation
Organism: Dictyostelium discoideum (Social amoeba)

Class: Energy metabolism

Member: Probable cytochrome c oxidase subunit 6B, gene DDB_G0284693, UniProt Q54P95
  Location: Mitochondrion inner membrane; Peripheral membrane protein; Intermembrane side
  Function: Component of the cytochrome c oxidase, the last enzyme in the mitochondrial electron transport chain which drives oxidative phosphorylation. The respiratory chain contains 3 multisubunit complexes succinate dehydrogenase (complex II, CII), ubiquinol-cytochrome c oxidoreductase (cytochrome b-c1 complex, complex III, CIII) and cytochrome c oxidase (complex IV, CIV), that cooperate to transfer electrons derived from NADH and succinate to molecular oxygen, creating an electrochemical gradient over the inner membrane that drives transmembrane transport and the ATP synthase. Cytochrome c oxidase is the component of the respiratory chain that catalyzes the reduction of oxygen to water. Electrons originating from reduced cytochrome c in the intermembrane space (IMS) are transferred via the dinuclear copper A center (CU(A)) of subunit 2 and heme A of subunit 1 to the active site in subunit 1, a binuclear center (BNC) formed by heme A3 and copper B (CU(B)). The BNC reduces molecular oxygen to 2 water molecules using 4 electrons from cytochrome c in the IMS and 4 protons from the mitochondrial matrix.
  Evidence for the pathway: by similarity
Member: Cytochrome c oxidase subunit 1+2, gene cox1/2, UniProt O21042, EC 7.1.1.9
  4 Fe(II)-[cytochrome c] + O2 + 8 H(+)(in) => 4 Fe(III)-[cytochrome c] + 2 H2O + 4 H(+)(out) [RHEA:11436]
  Cofactors: heme, Cu cation
  Location: Mitochondrion inner membrane; Multi-pass membrane protein
  Evidence for the pathway: by similarity
Member: Cytochrome c oxidase subunit 5, gene cxeA, UniProt P29505
  Location: Mitochondrion inner membrane; Peripheral membrane protein; Matrix side
  Function: Component of the cytochrome c oxidase, the last enzyme in the mitochondrial electron transport chain which drives oxidative phosphorylation. The respiratory chain contains 3 multisubunit complexes succinate dehydrogenase (complex II, CII), ubiquinol-cytochrome c oxidoreductase (cytochrome b-c1 complex, complex III, CIII) and cytochrome c oxidase (complex IV, CIV), that cooperate to transfer electrons derived from NADH and succinate to molecular oxygen, creating an electrochemical gradient over the inner membrane that drives transmembrane transport and the ATP synthase. Cytochrome c oxidase is the component of the respiratory chain that catalyzes the reduction of oxygen to water. Electrons originating from reduced cytochrome c in the intermembrane space (IMS) are transferred via the dinuclear copper A center (CU(A)) of subunit 2 and heme A of subunit 1 to the active site in subunit 1, a binuclear center (BNC) formed by heme A3 and copper B (CU(B)). The BNC reduces molecular oxygen to 2 water molecules using 4 electrons from cytochrome c in the IMS and 4 protons from the mitochondrial matrix.
  Evidence for the pathway: by similarity
Member: Cytochrome c oxidase polypeptide 6, mitochondrial, gene cxfA, UniProt P26310
  Location: Mitochondrion inner membrane; Single-pass membrane protein
  Function: Component of the cytochrome c oxidase, the last enzyme in the mitochondrial electron transport chain which drives oxidative phosphorylation. The respiratory chain contains 3 multisubunit complexes succinate dehydrogenase (complex II, CII), ubiquinol-cytochrome c oxidoreductase (cytochrome b-c1 complex, complex III, CIII) and cytochrome c oxidase (complex IV, CIV), that cooperate to transfer electrons derived from NADH and succinate to molecular oxygen, creating an electrochemical gradient over the inner membrane that drives transmembrane transport and the ATP synthase. Cytochrome c oxidase is the component of the respiratory chain that catalyzes the reduction of oxygen to water. Electrons originating from reduced cytochrome c in the intermembrane space (IMS) are transferred via the dinuclear copper A center (CU(A)) of subunit 2 and heme A of subunit 1 to the active site in subunit 1, a binuclear center (BNC) formed by heme A3 and copper B (CU(B)). The BNC reduces molecular oxygen to 2 water molecules using 4 electrons from cytochrome c in the IMS and 4 protons from the mitochondrial matrix.
  Evidence for the pathway: by similarity
